Phenylpropanoid biosynthesis in Eucalyptus gunnii (Cider gum)

Class: Aromatic compound metabolism

Member: Probable cinnamyl alcohol dehydrogenase 1, gene CAD1, UniProt Q42726, EC 1.1.1.195
  (E)-cinnamaldehyde + NADPH + H(+) => (E)-cinnamyl alcohol + NADP(+) [RHEA:10392]
  (E)-coniferaldehyde + NADPH + H(+) => (E)-coniferol + NADP(+) [RHEA:22444]
  (E)-sinapaldehyde + NADPH + H(+) => (E)-sinapyl alcohol + NADP(+) [RHEA:45704]
  (E)-4-coumaraldehyde + NADPH + H(+) => (E)-4-coumaroyl alcohol + NADP(+) [RHEA:45724]
  (E)-caffeyl aldehyde + NADPH + H(+) => (E)-caffeyl alcohol + NADP(+) [RHEA:45728]
  Cofactors: Zn(2+)
  Function: Involved in lignin biosynthesis. Catalyzes the final step specific for the production of lignin monomers. Catalyzes the NADPH-dependent reduction of coniferaldehyde, 5-hydroxyconiferaldehyde, sinapaldehyde, 4-coumaraldehyde and caffeyl aldehyde to their respective alcohols.
  Evidence for the pathway: by similarity
Member: Probable cinnamyl alcohol dehydrogenase 2, gene CAD2, UniProt P31655, EC 1.1.1.195
  (E)-cinnamaldehyde + NADPH + H(+) => (E)-cinnamyl alcohol + NADP(+) [RHEA:10392]
  (E)-coniferaldehyde + NADPH + H(+) => (E)-coniferol + NADP(+) [RHEA:22444]
  (E)-sinapaldehyde + NADPH + H(+) => (E)-sinapyl alcohol + NADP(+) [RHEA:45704]
  (E)-4-coumaraldehyde + NADPH + H(+) => (E)-4-coumaroyl alcohol + NADP(+) [RHEA:45724]
  (E)-caffeyl aldehyde + NADPH + H(+) => (E)-caffeyl alcohol + NADP(+) [RHEA:45728]
  Cofactors: Zn(2+)
  Evidence for the pathway: by similarity
Member: Caffeoyl-CoA O-methyltransferase, UniProt O04854, EC 2.1.1.104
  (E)-caffeoyl-CoA + S-adenosyl-L-methionine = (E)-feruloyl-CoA + S-adenosyl-L-homocysteine + H(+) [RHEA:16925]
  Cofactors: a divalent metal cation
  Function: Methylates caffeoyl-CoA to feruloyl-CoA and 5-hydroxyferuloyl-CoA to sinapoyl-CoA. Plays a role in the synthesis of feruloylated polysaccharides. Involved in the reinforcement of the plant cell wall. Also involved in the responding to wounding or pathogen challenge by the increased formation of cell wall-bound ferulic acid polymers.
Member: Caffeic acid 3-O-methyltransferase, gene OMT, UniProt P46484, EC 2.1.1.68
  (E)-caffeate + S-adenosyl-L-methionine = (E)-ferulate + S-adenosyl-L-homocysteine + H(+) [RHEA:20225]
